Regulator: ARR1
Species: Saccharomyces cerevisiae S288C
Database: Saccharomyces Genome Database
Regulator gene: YPR199C, Arr1p

Targets (14):
- PSK1 (YAL017W), serine/threonine protein kinase PSK1: chromatin immunoprecipitation-chip
- LDS1 (YAL018C), Lds1p: chromatin immunoprecipitation-chip
- FIG1 (YBR040W), Fig1p: chromatin immunoprecipitation-chip
- SPB1 (YCL054W), 27S pre-rRNA (guanosine2922-2'-O)-methyltransferase: chromatin immunoprecipitation-chip
- DBF4 (YDR052C), protein serine/threonine kinase activating protein DBF4: chromatin immunoprecipitation-chip
- NVJ1 (YHR195W), Nvj1p: chromatin immunoprecipitation-chip
- VPS55 (YJR044C), Vps55p: chromatin immunoprecipitation-chip
- MET14 (YKL001C), adenylyl-sulfate kinase: chromatin immunoprecipitation-chip
- SDO1 (YLR022C), guanine nucleotide exchange factor SDO1: chromatin immunoprecipitation-chip
- CAR2 (YLR438W), ornithine-oxo-acid transaminase: microarray RNA expression level
- PML39 (YML107C), Pml39p: microarray RNA expression level
- PDL32 (YMR087W), putative ADP-ribose 1''-phosphate phosphatase: chromatin immunoprecipitation-chip
- RRP6 (YOR001W), exosome nuclease subunit RRP6: chromatin immunoprecipitation-chip
- YPR127W, pyridoxine 4-dehydrogenase: microarray RNA expression level
